Cyclin-dependent kinase 5 activator
Organism: Homo sapiens
Source: UniProt family, family

Members (2):
1. CDK5R1, CDK5R2